Drug: Encequidar mesylate (USAN)
KEGG drug D11783
Also called: Encequidar mesylate monohydrate

[Properties]
- Formula: C38H36N6O7. CH4SO3. H2O
- Exact mass: 802.2632
- Mol weight: 802.85

[Efficacy]
- Antineoplastic, P-Glycoprotein inhibitor

[Targets]
- ABCB1 (CD243)

[Pathways of the targets]
- ABC transporters (hsa02010)

[Classification]
- Target-based classification of drugs > Transporters > ABC transporters > ABCB (MDR/TAP) subfamily > ABCB1 (CD243)

[Comment]
- Cancer multidrug resistance modulator that facilitates oral absorption of chemotherapies
- Chemical structure group: DG03103

[Cross-references]
- CAS: 2097125-58-9
- PubChem: 405226649
